Organism: Desulforamulus reducens (strain ATCC BAA-1160 / DSM 100696 / MI-1) (Desulfotomaculum reducens)

Member: S-adenosylmethionine:tRNA ribosyltransferase-isomerase, gene queA (Dred_1665), UniProt A4J540, EC 2.4.99.17
  7-aminomethyl-7-carbaguanosine(34) in tRNA + S-adenosyl-L-methionine = epoxyqueuosine(34) in tRNA + adenine + L-methionine + 2 H(+) [RHEA:32155]
  Location: Cytoplasm
  Evidence for the pathway: by sequence model
Member: Queuine tRNA-ribosyltransferase, gene tgt (Dred_1666), UniProt A4J541, EC 2.4.2.29
  7-aminomethyl-7-carbaguanine + guanosine(34) in tRNA = 7-aminomethyl-7-carbaguanosine(34) in tRNA + guanine [RHEA:24104]
  Cofactors: Zn(2+)
  Evidence for the pathway: by sequence model

Pathway: tRNA-queuosine biosynthesis (trna modification) in Desulforamulus reducens (strain ATCC BAA-1160 / DSM 100696 / MI-1) (Desulfotomaculum reducens).
